Organism: Burkholderia mallei (strain NCTC 10229)

Sub-pathway: L-glutamate and succinate from L-arginine
Step 2 of 5: N-succinylarginine dihydrolase, gene astB (BMA10229_A2870), UniProt A2SA47, EC 3.5.3.23
  N(2)-succinyl-L-arginine + 2 H2O + 2 H(+) = N(2)-succinyl-L-ornithine + 2 NH4(+) + CO2 [RHEA:19533]
  Evidence for the pathway: by sequence model

Pathway: L-arginine degradation via AST pathway (amino-acid degradation) in Burkholderia mallei (strain NCTC 10229).
